One subsystem of Canto-Encalada2022-FBA of simultaneous degradation of ammonia and pollutants (BioModels BIOMD0000001061), a genome-scale metabolic model of Nitrosomonas europaea: 6 reactions and 7 genes.
The model assigns no subsystems; reactions are grouped by the KEGG pathway of their KEGG reaction, so a group may be only a fragment of its pathway.

- D-Erythrose 4-phosphate + H2O + NAD+ <-> 2 H+ + NADH + 4-Phospho-D-erythronate in the cytosol. Erythrose 4-phosphate dehydrogenase (EC 1.2.1.72), encoded by ALW85_RS01725.
- NAD+ + 4-Phospho-D-erythronate <-> H+ + NADH + 2-Oxo-3-hydroxy-4-phosphobutanoate in the cytosol. Erythronate 4-phosphate (4per) dehydrogenase (EC 1.1.1.290), encoded by ALW85_RS01765 or ALW85_RS08790.
- L-Glutamate + 2-Oxo-3-hydroxy-4-phosphobutanoate <-> 2-Oxoglutarate + O-Phospho-4-hydroxy-L-threonine in the cytosol. O-Phospho-4-hydroxy-L-threonine:2-oxoglutarate aminotransferase (EC 2.6.1.52), encoded by ALW85_RS01760.
- H2O + O-Phospho-4-hydroxy-L-threonine -> 4-Hydroxy-L-threonine + Phosphate in the cytosol. 4-Hydroxy-L-threonine synthase (EC 4.2.3.1), encoded by ALW85_RS12355.
- O2 + Pyridoxine 5'-phosphate -> Pyridoxal 5'-phosphate + Hydrogen peroxide in the cytosol. (b'', b'MCOS', b'string', array([[3707764736],        [         2],        [         1],        [         1],        [         1],        [         1]], dtype=uint32)) (EC 1.4.3.5), encoded by ALW85_RS06370.
- D-Alanine + Pyridoxal 5'-phosphate -> Pyruvate + Pyridoxamine 5'-phosphate in the cytosol. D-alanine transaminase, encoded by ALW85_RS07500.

Subsystem: Vitamin B6 metabolism